Automatic matches of the figure's words to Homo sapiens gene names (unchecked): STING1, MTOR, TBK1, ULK1, ATG7, ATG5, WIPI2, SQSTM1

Caption: Crosstalk between STING1 and autophagy. a The activation of STING1 by bacterial CDNs triggers autophagy through ER stress or the MTOR-ULK1-BECN1 pathway. b cGAMP binds to STING1, causing it to be translocated from the ER to the ERGIC and Golgi. The ERGIC serves as a membrane source for the recruitment and lipidation of MAP1LC3 through an ATG5-, ATG7-, and WIPI2-dependent mechanism, leading to autophagosome formation. Autophagosomes engulfing DNA and pathogens target STING1 in an SQSTM1-dependent or -independent manner. c Activated STING1 can translocate to endosomes through the trans-Golgi network. Both the endosomes and autophagosomes fused with lysosomes require RAB7A GTPase. d STING1-mediated IFN response is also negatively regulated by autophagic degradation or ATGs (including ULK1, BECN1, and ATG9a). AMPK AMP-activated protein kinase, ATG autophagy-related, BECN1 beclin 1, CDNs cytosolic cyclic dinucleotides, cGAMP cyclic GMP-AMP, ER endoplasmic reticulum, ERGIC endoplasmic reticulum-Golgi intermediate compartment, IFN interferon, MAP1LC3 microtubule-associated protein 1 light chain 3, MTOR mechanistic target of rapamycin kinase, PE phosphatidylethanolamine, PIK3C3 phosphatidylinositol 3-kinase catalytic subunit type 3, RAB7A, member RAS oncogene family, SQSTM1 sequestosome 1, STING1 stimulator of interferon response cGAMP interactor 1, TBK1 TANK binding kinase 1, ULK1 unc-51–like autophagy activating kinase 1, WIPI2 WD repeat domain phosphoinositide-interacting 2
Paper: The STING1 network regulates autophagy and cell death. Ruoxi Zhang, et al. Signal Transduct Target Ther. 2021;6:208. PMC8172903, F2
Pathway figure: STING1 network regulates autophagy and cell death
